A compound

## Properties
Formula: C25H26O2
Exact mass: 358.1933
Mol weight: 358.4727

This compound is Estra-1,3,5(10),16-tetraen-3-ol benzoate.
KEGG compound C14959

## Cross-references
PubChem: 17395957
ChEBI: 79483
NIKKAJI: J2.790.791A
